PCDH18 (Homo sapiens): relations recorded in Comparative Toxicogenomics Database
Gene-to-gene relations here were derived automatically, often by joining two papers through a shared chemical. They need not mean that one gene acts on the other.

PCDH18 has its expression controlled by NOG [PMID 27188386]; TGFB1 [PMID 30165855].
PCDH18 is affected by (-)-epigallocatechin 3-gallate [PMID 22079256]; 17beta-estradiol [PMID 20660070, 20823114, 30165855]; 2,2',4,4'-Tetrabromodiphenyl ether [PMID 19095052]; 2-methylcholine [PMID 21179406]; 5-azacytidine [PMID 20823114]; CGP 52608 [PMID 28238834]; Copper [PMID 20971185]; N(alpha)-methyl-L-tryptophan [PMID 31054353]; S-(1,2-dichlorovinyl)-L-cysteine [PMID 33725128, 35811015]; acrolein [PMID 32699268]; acrylamide [PMID 28959563, 32763439]; aflatoxin B1 [PMID 27153756]; all-trans-retinoic acid [PMID 21934132]; alpha-pinene [PMID 32699268]; benzo[a]pyrene [PMID 27901495]; bisphenol A [PMID 25181051, 29275510, 30816183, 31601247]; bisphenol F [PMID 31601247]; bucladesine [PMID 20823114]; diallyl trisulfide [PMID 34995734]; dorsomorphin [PMID 27188386]; doxorubicin [PMID 29803840]; entinostat [PMID 27188386]; fulvestrant [PMID 31601247]; lipopolysaccharide [PMID 35811015]; medroxyprogesterone acetate [PMID 20823114].
PCDH18 is affected by mercury dibromide [PMID 26272509, 27188386]; methylisothiazolinone [PMID 31629900]; methylmercury chloride [PMID 28001369]; ozone [PMID 32699268]; p-chloromercuribenzoic acid [PMID 26272509, 27188386]; phenylmercury acetate [PMID 26272509, 27188386]; potassium chromate [PMID 22079256]; progesterone [PMID 20660070]; rotenone [PMID 29955902]; sodium arsenite [PMID 29301061, 34032870]; trichostatin A [PMID 24935251, 26272509, 27188386]; tunicamycin [PMID 22378314]; valproic acid [PMID 23179753, 24383497, 24935251, 25192806, 27188386]; volatile organic compound [PMID 32699268].
PCDH18 is in a complex with RORA.